CIN85-BLNK complex

Organism: Homo sapiens

Subunits:
B-cell linker protein (BLNK, UniProt Q8WV28). Functions as a central linker protein, downstream of the B-cell receptor (BCR), bridging the SYK kinase to a multitude of signaling pathways and regulating biological outcomes of B-cell function and development. Plays a role in the activation of ERK/EPHB2, MAP kinase p38 and JNK. Modulates AP1 activation. Important for the activation of NF-kappa-B and NFAT. Plays an important role in BCR-mediated PLCG1 and PLCG2 activation and Ca(2+) mobilization and is required for trafficking of the BCR to late endosomes. However, does not seem to be required for pre-BCR-mediated activation of MAP kinase and phosphatidyl-inositol 3 (PI3) kinase signaling. May be required for the RAC1-JNK pathway. Plays a critical role in orchestrating the pro-B cell to pre-B cell transition. May play an important role in BCR-induced B-cell apoptosis.
SH3 domain-containing kinase-binding protein 1 (SH3KBP1, UniProt Q96B97). Adapter protein involved in regulating diverse signal transduction pathways. Involved in the regulation of endocytosis and lysosomal degradation of ligand-induced receptor tyrosine kinases, including EGFR and MET/hepatocyte growth factor receptor, through a association with CBL and endophilins. The association with CBL, and thus the receptor internalization, may inhibited by an interaction with PDCD6IP and/or SPRY2. Involved in regulation of ligand-dependent endocytosis of the IgE receptor. Attenuates phosphatidylinositol 3-kinase activity by interaction with its regulatory subunit (By similarity). May be involved in regulation of cell adhesion; promotes the interaction between TTK2B and PDCD6IP. May be involved in the regulation of cellular stress response via the MAPK pathways through its interaction with MAP3K4. Is involved in modulation of tumor necrosis factor mediated apoptosis. Plays a role in the regulation of cell morphology and cytoskeletal organization. Required in the control of cell shape and migration.